MIBiG BGC0002493: parabactin

Organism: Paracoccus denitrificans PD1222 (NCBI taxon 318586)
Biosynthetic class: NRPS, Type I
Locus: CP000489.1, positions 2379882-2385957
Annotation: completeness unknown, quality questionable.

Compounds
parabactin: SMILES C[C@H]1OC(C2=CC=CC=C2O)=N[C@@H]1C(=O)N(CCCCNC(=O)C1=C(O)C(O)=CC=C1)CCCNC(=O)C1=C(O)C(O)=CC=C1; database ids npatlas:NPA032762

Genes, in cluster order
Pden_2383 (ABL70473.1; 218 aa, + strand): Isochorismatase. predicted role: biosynthetic, additional; EC 3.3.2.1
Pden_2384 (ABL70474.1; 256 aa, + strand): short-chain dehydrogenase/reductase SDR. predicted role: biosynthetic; domain order PKS_KR
Pden_2386 (ABL70475.1; 540 aa, - strand): 2,3-dihydroxybenzoate-AMP ligase. predicted role: biosynthetic, additional; domain order AMP-binding
Pden_2387 (ABL70476.1; 449 aa, + strand): condensation domain protein. predicted role: biosynthetic; domain order Condensation_Starter

References: PMID 24927540